Drosophila Hippo pathway Network
Hippo Signaling in Cancer: Lessons From Drosophila Models. Kirti Snigdha, et al. Front Cell Dev Biol. 2019;7:85. PMC6558396, FIGURE 1

The Drosophila Hippo pathway Network. (A,A′) Compared to Wild type (A), loss of function of Hippo pathway genes wtsX1 (eyFLP; FRT82B cl w+/FRT82B wtsX1) causes significant overgrowth of the Drosophila head. (A,B) Schematic diagram of the Hippo pathway in Drosophila. Cells are shown with Sub-apical region and basolateral junctions. Hippo pathway components in Drosophila are shown in different colors, with pointed and blunt arrowheads indicating activating and inhibitory interactions, respectively. Continuous lines indicate known interactions, whereas dashed lines indicate unknown mechanisms. See text for further details. Crb, Crumbs; Dco, Disks overgrown; Dlg, Disks large; Ds, Dachsous; Ex, Expanded; Hth, Homothorax; Jub, Ajuba; Lgl, Lethal giant larvae; Mer, Merlin; Mats, Mob as a tumor suppressor; Rassf, Ras-associated factor; Sav, Salvador; Scrib, Scribble; Sd, Scalloped; TEA domain protein; Tsh, Teashirt; Yki, Yorkie; hpo, Hippo; wts, warts; aPKC, atypical protein kinase C; Wbp2, WW domain binding protein 2; Mop, Myopic; Zyx, Zyxin; STRIPAK, striatin-interacting phosphatase and kinase; Mad, Mothers against Decapentaplegic; Tgi, Tondu-domain containing growth inhibitor; Ft, Fat; Lft, Lowfat.

Text mining of the figure suggests these Homo sapiens genes: PATJ, PALS1, WBP2, ZYX, IGL, SCRIB
